nifuroxazide
Homo sapiens, Comparative Toxicogenomics Database, MeSH C013150

Nifuroxazide affects the activity of protein:
- TP53 (PMID 35435491)

Interactions in context:
- nifuroxazide inhibits the reaction [[IFNG protein co-treated with TNF protein] results in increased expression of CCL17 mRNA] (PMID 28949055)
- nifuroxazide inhibits the reaction [[IFNG protein co-treated with TNF protein] results in increased expression of CCL22 mRNA] (PMID 28949055)
- nifuroxazide inhibits the reaction [Benzo(a)pyrene results in increased secretion of IL6 protein] (PMID 31748929)
